Organism: Homo sapiens

Regulation collected from pathway and interaction resources:
- FOXP3 (Forkhead box protein P3) regulates transcription of [this gene product] [HTRIdb; PMID 20554955]

Intercellular roles and location: cell surface, transmembrane

Target: TMEM140
Identifier: Q9NV12
Protein name: Transmembrane protein 140